manganese chloride (part 10 of 21)
Homo sapiens, Comparative Toxicogenomics Database, MeSH C025340

- [[sodium arsenite results in increased abundance of Arsenic] co-treated with [manganese chloride results in increased abundance of Manganese]] results in decreased expression of LPCAT1 mRNA (PMID 39836092)
- [manganese chloride results in increased abundance of Manganese] which results in increased expression of LPCAT2 mRNA (PMID 39836092)
- [[sodium arsenite results in increased abundance of Arsenic] co-treated with [manganese chloride results in increased abundance of Manganese]] results in increased expression of LPGAT1 mRNA (PMID 39836092)
- [[sodium arsenite results in increased abundance of Arsenic] co-treated with [manganese chloride results in increased abundance of Manganese]] results in decreased expression of LPIN2 mRNA (PMID 39836092)
- [manganese chloride results in increased abundance of Manganese] which results in decreased expression of LRATD2 mRNA (PMID 39836092)
- [[sodium arsenite results in increased abundance of Arsenic] co-treated with [manganese chloride results in increased abundance of Manganese]] results in decreased expression of LRATD2 mRNA (PMID 39836092)
- [[sodium arsenite results in increased abundance of Arsenic] co-treated with [manganese chloride results in increased abundance of Manganese]] results in decreased expression of LRCH3 mRNA (PMID 39836092)
- [[sodium arsenite results in increased abundance of Arsenic] co-treated with [manganese chloride results in increased abundance of Manganese]] results in increased expression of LRIF1 mRNA (PMID 39836092)
- [manganese chloride results in increased abundance of Manganese] which results in increased expression of LRIG1 mRNA (PMID 39836092)
- [[sodium arsenite results in increased abundance of Arsenic] co-treated with [manganese chloride results in increased abundance of Manganese]] results in increased expression of LRIG1 mRNA (PMID 39836092)
- [[sodium arsenite results in increased abundance of Arsenic] co-treated with [manganese chloride results in increased abundance of Manganese]] results in decreased expression of LRIG3 mRNA (PMID 39836092)
- [manganese chloride results in increased abundance of Manganese] which results in decreased expression of LRP1 mRNA (PMID 39836092)
- [[sodium arsenite results in increased abundance of Arsenic] co-treated with [manganese chloride results in increased abundance of Manganese]] results in decreased expression of LRP1 mRNA (PMID 39836092)
- [manganese chloride results in increased abundance of Manganese] which results in increased expression of LRP11 mRNA (PMID 39836092)
- [[sodium arsenite results in increased abundance of Arsenic] co-treated with [manganese chloride results in increased abundance of Manganese]] results in increased expression of LRP12 mRNA (PMID 39836092)
- [manganese chloride results in increased abundance of Manganese] which results in increased expression of LRP6 mRNA (PMID 39836092)
- [[sodium arsenite results in increased abundance of Arsenic] co-treated with [manganese chloride results in increased abundance of Manganese]] results in decreased expression of LRP6 mRNA (PMID 39836092)
- [[sodium arsenite results in increased abundance of Arsenic] co-treated with [manganese chloride results in increased abundance of Manganese]] results in increased expression of LRP8 mRNA (PMID 39836092)
- [[sodium arsenite results in increased abundance of Arsenic] co-treated with [manganese chloride results in increased abundance of Manganese]] results in decreased expression of LRRC1 mRNA (PMID 39836092)
- [manganese chloride results in increased abundance of Manganese] which results in decreased expression of LRRC14 mRNA (PMID 39836092)
- [[sodium arsenite results in increased abundance of Arsenic] co-treated with [manganese chloride results in increased abundance of Manganese]] results in decreased expression of LRRC14 mRNA (PMID 39836092)
- [[sodium arsenite results in increased abundance of Arsenic] co-treated with [manganese chloride results in increased abundance of Manganese]] results in decreased expression of LRRC37A3 mRNA (PMID 39836092)
- [[sodium arsenite results in increased abundance of Arsenic] co-treated with [manganese chloride results in increased abundance of Manganese]] results in decreased expression of LRRC37A4P mRNA (PMID 39836092)
- [manganese chloride results in increased abundance of Manganese] which results in increased expression of LRRC40 mRNA (PMID 39836092)
- [[sodium arsenite results in increased abundance of Arsenic] co-treated with [manganese chloride results in increased abundance of Manganese]] results in increased expression of LRRC41 mRNA (PMID 39836092)
- [manganese chloride results in increased abundance of Manganese] which results in decreased expression of LRRC42 mRNA (PMID 39836092)
- [[sodium arsenite results in increased abundance of Arsenic] co-treated with [manganese chloride results in increased abundance of Manganese]] results in increased expression of LRRC47 mRNA (PMID 39836092)
- [[sodium arsenite results in increased abundance of Arsenic] co-treated with [manganese chloride results in increased abundance of Manganese]] results in increased expression of LRRC58 mRNA (PMID 39836092)
- [[sodium arsenite results in increased abundance of Arsenic] co-treated with [manganese chloride results in increased abundance of Manganese]] results in increased expression of LRRC8B mRNA (PMID 39836092)
- [manganese chloride results in increased abundance of Manganese] which results in increased expression of LRRC8C mRNA (PMID 39836092)
- [[sodium arsenite results in increased abundance of Arsenic] co-treated with [manganese chloride results in increased abundance of Manganese]] results in increased expression of LRRC8C mRNA (PMID 39836092)
- [[sodium arsenite results in increased abundance of Arsenic] co-treated with [manganese chloride results in increased abundance of Manganese]] results in increased expression of LRRFIP2 mRNA (PMID 39836092)
- [manganese chloride results in increased abundance of Manganese] which results in decreased expression of LRTOMT mRNA (PMID 39836092)
- [[sodium arsenite results in increased abundance of Arsenic] co-treated with [manganese chloride results in increased abundance of Manganese]] results in decreased expression of LRTOMT mRNA (PMID 39836092)
- [manganese chloride results in increased abundance of Manganese] which results in increased expression of LSM1 mRNA (PMID 39836092)
- [[sodium arsenite results in increased abundance of Arsenic] co-treated with [manganese chloride results in increased abundance of Manganese]] results in increased expression of LSM1 mRNA (PMID 39836092)
- [manganese chloride results in increased abundance of Manganese] which results in increased expression of LSM11 mRNA (PMID 39836092)
- [[sodium arsenite results in increased abundance of Arsenic] co-treated with [manganese chloride results in increased abundance of Manganese]] results in increased expression of LSM11 mRNA (PMID 39836092)
- [[sodium arsenite results in increased abundance of Arsenic] co-treated with [manganese chloride results in increased abundance of Manganese]] results in decreased expression of LSM4 mRNA (PMID 39836092)
- [manganese chloride results in increased abundance of Manganese] which results in increased expression of LSM8 mRNA (PMID 39836092)
- [[sodium arsenite results in increased abundance of Arsenic] co-treated with [manganese chloride results in increased abundance of Manganese]] results in increased expression of LSM8 mRNA (PMID 39836092)
- [[sodium arsenite results in increased abundance of Arsenic] co-treated with [manganese chloride results in increased abundance of Manganese]] results in decreased expression of LSS mRNA (PMID 39836092)
- [manganese chloride results in increased abundance of Manganese] which results in decreased expression of LTA4H mRNA (PMID 39836092)
- [[sodium arsenite results in increased abundance of Arsenic] co-treated with [manganese chloride results in increased abundance of Manganese]] results in decreased expression of LTA4H mRNA (PMID 39836092)
- [[sodium arsenite results in increased abundance of Arsenic] co-treated with [manganese chloride results in increased abundance of Manganese]] results in decreased expression of LTBP1 mRNA (PMID 39836092)
- [[sodium arsenite results in increased abundance of Arsenic] co-treated with [manganese chloride results in increased abundance of Manganese]] results in decreased expression of LTBP3 mRNA (PMID 39836092)
- [manganese chloride results in increased abundance of Manganese] which results in increased expression of LTBP4 mRNA (PMID 39836092)
- [[sodium arsenite results in increased abundance of Arsenic] co-treated with [manganese chloride results in increased abundance of Manganese]] results in increased expression of LTO1 mRNA (PMID 39836092)
- [manganese chloride results in increased abundance of Manganese] which results in increased expression of LTV1 mRNA (PMID 39836092)
- [[sodium arsenite results in increased abundance of Arsenic] co-treated with [manganese chloride results in increased abundance of Manganese]] results in increased expression of LTV1 mRNA (PMID 39836092)
- [[sodium arsenite results in increased abundance of Arsenic] co-treated with [manganese chloride results in increased abundance of Manganese]] results in decreased expression of LUM mRNA (PMID 39836092)
- [[sodium arsenite results in increased abundance of Arsenic] co-treated with [manganese chloride results in increased abundance of Manganese]] results in decreased expression of LURAP1 mRNA (PMID 39836092)
- [[sodium arsenite results in increased abundance of Arsenic] co-treated with [manganese chloride results in increased abundance of Manganese]] results in increased expression of LY6E mRNA (PMID 39836092)
- [[sodium arsenite results in increased abundance of Arsenic] co-treated with [manganese chloride results in increased abundance of Manganese]] results in increased expression of LYAR mRNA (PMID 39836092)
- [[sodium arsenite results in increased abundance of Arsenic] co-treated with [manganese chloride results in increased abundance of Manganese]] results in increased expression of LYN mRNA (PMID 39836092)
- [[sodium arsenite results in increased abundance of Arsenic] co-treated with [manganese chloride results in increased abundance of Manganese]] results in decreased expression of LYPD1 mRNA (PMID 39836092)
- [manganese chloride results in increased abundance of Manganese] which results in decreased expression of LYPD6B mRNA (PMID 39836092)
- [[sodium arsenite results in increased abundance of Arsenic] co-treated with [manganese chloride results in increased abundance of Manganese]] results in decreased expression of LYPD6B mRNA (PMID 39836092)
- [manganese chloride results in increased abundance of Manganese] which results in increased expression of LYPLA1 mRNA (PMID 39836092)
- [manganese chloride results in increased abundance of Manganese] which results in increased expression of LYPLAL1 mRNA (PMID 39836092)
- [[sodium arsenite results in increased abundance of Arsenic] co-treated with [manganese chloride results in increased abundance of Manganese]] results in increased expression of LYRM7 mRNA (PMID 39836092)
- [manganese chloride results in increased abundance of Manganese] which results in decreased expression of LYST mRNA (PMID 39836092)
- [[sodium arsenite results in increased abundance of Arsenic] co-treated with [manganese chloride results in increased abundance of Manganese]] results in decreased expression of LYST mRNA (PMID 39836092)
- [manganese chloride results in increased abundance of Manganese] which results in increased expression of MACIR mRNA (PMID 39836092)
- [[sodium arsenite results in increased abundance of Arsenic] co-treated with [manganese chloride results in increased abundance of Manganese]] results in increased expression of MACIR mRNA (PMID 39836092)
- [manganese chloride results in increased abundance of Manganese] which results in decreased expression of MACROD1 mRNA (PMID 39836092)
- [[sodium arsenite results in increased abundance of Arsenic] co-treated with [manganese chloride results in increased abundance of Manganese]] results in decreased expression of MACROD1 mRNA (PMID 39836092)
- [manganese chloride results in increased abundance of Manganese] which results in decreased expression of MAGEA2 mRNA (PMID 39836092)
- [[sodium arsenite results in increased abundance of Arsenic] co-treated with [manganese chloride results in increased abundance of Manganese]] results in decreased expression of MAGED1 mRNA (PMID 39836092)
- [manganese chloride results in increased abundance of Manganese] which results in decreased expression of MAGI1 mRNA (PMID 39836092)
- [[sodium arsenite results in increased abundance of Arsenic] co-treated with [manganese chloride results in increased abundance of Manganese]] results in increased expression of MAGOH mRNA (PMID 39836092)
- [[sodium arsenite results in increased abundance of Arsenic] co-treated with [manganese chloride results in increased abundance of Manganese]] results in increased expression of MAK16 mRNA (PMID 39836092)
- [[sodium arsenite results in increased abundance of Arsenic] co-treated with [manganese chloride results in increased abundance of Manganese]] results in increased expression of MALT1 mRNA (PMID 39836092)
- [[sodium arsenite results in increased abundance of Arsenic] co-treated with [manganese chloride results in increased abundance of Manganese]] results in decreased expression of MAML2 mRNA (PMID 39836092)
- [[sodium arsenite results in increased abundance of Arsenic] co-treated with [manganese chloride results in increased abundance of Manganese]] results in decreased expression of MAN2B2 mRNA (PMID 39836092)
- [manganese chloride results in increased abundance of Manganese] which results in decreased expression of MAN2C1 mRNA (PMID 39836092)
- [[sodium arsenite results in increased abundance of Arsenic] co-treated with [manganese chloride results in increased abundance of Manganese]] results in increased expression of MANEAL mRNA (PMID 39836092)
- [[sodium arsenite results in increased abundance of Arsenic] co-treated with [manganese chloride results in increased abundance of Manganese]] results in decreased expression of MANF mRNA (PMID 39836092)
- [manganese chloride results in increased abundance of Manganese] which results in increased expression of MAP1S mRNA (PMID 39836092)
- [[sodium arsenite results in increased abundance of Arsenic] co-treated with [manganese chloride results in increased abundance of Manganese]] results in increased expression of MAP2K1 mRNA (PMID 39836092)
- [manganese chloride results in increased abundance of Manganese] which results in decreased expression of MAP2K5 mRNA (PMID 39836092)
- [[sodium arsenite results in increased abundance of Arsenic] co-treated with [manganese chloride results in increased abundance of Manganese]] results in decreased expression of MAP2K6 mRNA (PMID 39836092)
- [[sodium arsenite results in increased abundance of Arsenic] co-treated with [manganese chloride results in increased abundance of Manganese]] results in increased expression of MAP3K14 mRNA (PMID 39836092)
- [manganese chloride results in increased abundance of Manganese] which results in decreased expression of MAP3K3 mRNA (PMID 39836092)
- [[sodium arsenite results in increased abundance of Arsenic] co-treated with [manganese chloride results in increased abundance of Manganese]] results in increased expression of MAP3K7CL mRNA (PMID 39836092)
- [manganese chloride results in increased abundance of Manganese] which results in increased expression of MAPDA mRNA (PMID 39836092)
- NTF3 protein inhibits the reaction [[manganese chloride results in increased abundance of Manganese] which results in decreased phosphorylation of MAPK1 protein] (PMID 31676349)
- NTF3 protein inhibits the reaction [[manganese chloride results in increased abundance of Manganese] which results in decreased phosphorylation of MAPK3 protein] (PMID 31676349)
- [[sodium arsenite results in increased abundance of Arsenic] co-treated with [manganese chloride results in increased abundance of Manganese]] results in increased expression of MAPK6 mRNA (PMID 39836092)
- [manganese chloride results in increased abundance of Manganese] which results in decreased expression of MAPKBP1 mRNA (PMID 39836092)
- [[sodium arsenite results in increased abundance of Arsenic] co-treated with [manganese chloride results in increased abundance of Manganese]] results in decreased expression of MAPKBP1 mRNA (PMID 39836092)
- [[sodium arsenite results in increased abundance of Arsenic] co-treated with [manganese chloride results in increased abundance of Manganese]] results in increased expression of MAPRE3 mRNA (PMID 39836092)
- [manganese chloride results in increased abundance of Manganese] which results in increased expression of MARVELD3 mRNA (PMID 39836092)
- [[sodium arsenite results in increased abundance of Arsenic] co-treated with [manganese chloride results in increased abundance of Manganese]] results in decreased expression of MAST2 mRNA (PMID 39836092)
- [manganese chloride results in increased abundance of Manganese] which results in increased expression of MAT2B mRNA (PMID 39836092)
- [[sodium arsenite results in increased abundance of Arsenic] co-treated with [manganese chloride results in increased abundance of Manganese]] results in decreased expression of MATN2 mRNA (PMID 39836092)
- [[sodium arsenite results in increased abundance of Arsenic] co-treated with [manganese chloride results in increased abundance of Manganese]] results in decreased expression of MATN3 mRNA (PMID 39836092)
- [[sodium arsenite results in increased abundance of Arsenic] co-treated with [manganese chloride results in increased abundance of Manganese]] results in increased expression of MAU2 mRNA (PMID 39836092)
- [[sodium arsenite results in increased abundance of Arsenic] co-treated with [manganese chloride results in increased abundance of Manganese]] results in increased expression of MAX mRNA (PMID 39836092)
- [manganese chloride results in increased abundance of Manganese] which results in increased expression of MBD6 mRNA (PMID 39836092)
- [[sodium arsenite results in increased abundance of Arsenic] co-treated with [manganese chloride results in increased abundance of Manganese]] results in increased expression of MBIP mRNA (PMID 39836092)
- [[sodium arsenite results in increased abundance of Arsenic] co-treated with [manganese chloride results in increased abundance of Manganese]] results in decreased expression of MBNL2 mRNA (PMID 39836092)
- [[sodium arsenite results in increased abundance of Arsenic] co-treated with [manganese chloride results in increased abundance of Manganese]] results in decreased expression of MBOAT1 mRNA (PMID 39836092)
- [manganese chloride results in increased abundance of Manganese] which results in increased expression of MCCC1 mRNA (PMID 39836092)
- [[sodium arsenite results in increased abundance of Arsenic] co-treated with [manganese chloride results in increased abundance of Manganese]] results in increased expression of MCCC2 mRNA (PMID 39836092)
- [[sodium arsenite results in increased abundance of Arsenic] co-treated with [manganese chloride results in increased abundance of Manganese]] results in increased expression of MCFD2 mRNA (PMID 39836092)
- [manganese chloride results in increased abundance of Manganese] which results in decreased expression of MCM3 mRNA (PMID 39836092)
- [manganese chloride results in increased abundance of Manganese] which results in decreased expression of MCM6 mRNA (PMID 39836092)
- [[sodium arsenite results in increased abundance of Arsenic] co-treated with [manganese chloride results in increased abundance of Manganese]] results in decreased expression of MCM7 mRNA (PMID 39836092)
- [manganese chloride results in increased abundance of Manganese] which results in increased expression of MCU mRNA (PMID 39836092)
- [manganese chloride results in increased abundance of Manganese] which results in increased expression of MCUR1 mRNA (PMID 39836092)
- [[sodium arsenite results in increased abundance of Arsenic] co-treated with [manganese chloride results in increased abundance of Manganese]] results in increased expression of MCUR1 mRNA (PMID 39836092)
- [[sodium arsenite results in increased abundance of Arsenic] co-treated with [manganese chloride results in increased abundance of Manganese]] results in decreased expression of MDM1 mRNA (PMID 39836092)
- [manganese chloride results in increased abundance of Manganese] which results in decreased expression of MDN1 mRNA (PMID 39836092)
- [manganese chloride results in increased abundance of Manganese] which results in increased expression of ME1 mRNA (PMID 39836092)
- [[sodium arsenite results in increased abundance of Arsenic] co-treated with [manganese chloride results in increased abundance of Manganese]] results in increased expression of ME1 mRNA (PMID 39836092)
- [manganese chloride results in increased abundance of Manganese] which results in increased expression of MEA1 mRNA (PMID 39836092)
- [manganese chloride results in increased abundance of Manganese] which results in decreased expression of MED12 mRNA (PMID 39836092)
- [[sodium arsenite results in increased abundance of Arsenic] co-treated with [manganese chloride results in increased abundance of Manganese]] results in decreased expression of MED12 mRNA (PMID 39836092)
- [[sodium arsenite results in increased abundance of Arsenic] co-treated with [manganese chloride results in increased abundance of Manganese]] results in decreased expression of MED12L mRNA (PMID 39836092)
- [manganese chloride results in increased abundance of Manganese] which results in decreased expression of MED13L mRNA (PMID 39836092)
- [[sodium arsenite results in increased abundance of Arsenic] co-treated with [manganese chloride results in increased abundance of Manganese]] results in decreased expression of MED13L mRNA (PMID 39836092)
- [[sodium arsenite results in increased abundance of Arsenic] co-treated with [manganese chloride results in increased abundance of Manganese]] results in decreased expression of MED16 mRNA (PMID 39836092)
- [manganese chloride results in increased abundance of Manganese] which results in decreased expression of MED8 mRNA (PMID 39836092)
- [manganese chloride results in increased abundance of Manganese] which results in increased expression of MED9 mRNA (PMID 39836092)
- [manganese chloride results in increased abundance of Manganese] which results in increased expression of MEF2D mRNA (PMID 39836092)
- [[sodium arsenite results in increased abundance of Arsenic] co-treated with [manganese chloride results in increased abundance of Manganese]] results in increased expression of MEF2D mRNA (PMID 39836092)
- [[sodium arsenite results in increased abundance of Arsenic] co-treated with [manganese chloride results in increased abundance of Manganese]] results in decreased expression of MEIS1 mRNA (PMID 39836092)
- [[sodium arsenite results in increased abundance of Arsenic] co-treated with [manganese chloride results in increased abundance of Manganese]] results in decreased expression of MEST mRNA (PMID 39836092)
- [[sodium arsenite results in increased abundance of Arsenic] co-treated with [manganese chloride results in increased abundance of Manganese]] results in decreased expression of MET mRNA (PMID 39836092)
- [manganese chloride results in increased abundance of Manganese] which results in decreased expression of METAP1D mRNA (PMID 39836092)
- manganese chloride inhibits the reaction [Triazoles results in decreased activity of METAP2 protein] (PMID 12718546)
- [[sodium arsenite results in increased abundance of Arsenic] co-treated with [manganese chloride results in increased abundance of Manganese]] results in decreased expression of METTL15 mRNA (PMID 39836092)
- [[sodium arsenite results in increased abundance of Arsenic] co-treated with [manganese chloride results in increased abundance of Manganese]] results in decreased expression of METTL23 mRNA (PMID 39836092)
- [[sodium arsenite results in increased abundance of Arsenic] co-treated with [manganese chloride results in increased abundance of Manganese]] results in increased expression of METTL5 mRNA (PMID 39836092)
- [manganese chloride results in increased abundance of Manganese] which results in increased expression of MEX3B mRNA (PMID 39836092)
- [[sodium arsenite results in increased abundance of Arsenic] co-treated with [manganese chloride results in increased abundance of Manganese]] results in increased expression of MFAP3 mRNA (PMID 39836092)
- [manganese chloride results in increased abundance of Manganese] which results in increased expression of MFAP5 mRNA (PMID 39836092)
- [[sodium arsenite results in increased abundance of Arsenic] co-treated with [manganese chloride results in increased abundance of Manganese]] results in decreased expression of MFGE8 mRNA (PMID 39836092)
- [[sodium arsenite results in increased abundance of Arsenic] co-treated with [manganese chloride results in increased abundance of Manganese]] results in decreased expression of MFHAS1 mRNA (PMID 39836092)
- [[sodium arsenite results in increased abundance of Arsenic] co-treated with [manganese chloride results in increased abundance of Manganese]] results in decreased expression of MFSD11 mRNA (PMID 39836092)
- [[sodium arsenite results in increased abundance of Arsenic] co-treated with [manganese chloride results in increased abundance of Manganese]] results in increased expression of MFSD2A mRNA (PMID 39836092)
- [[sodium arsenite results in increased abundance of Arsenic] co-treated with [manganese chloride results in increased abundance of Manganese]] results in decreased expression of MFSD6 mRNA (PMID 39836092)
- [[sodium arsenite results in increased abundance of Arsenic] co-treated with [manganese chloride results in increased abundance of Manganese]] results in decreased expression of MGARP mRNA (PMID 39836092)
- [manganese chloride results in increased abundance of Manganese] which results in decreased expression of MGAT1 mRNA (PMID 39836092)
- [manganese chloride results in increased abundance of Manganese] which results in increased expression of MGLL mRNA (PMID 39836092)
- [manganese chloride results in increased abundance of Manganese] which results in decreased expression of MIB1 mRNA (PMID 39836092)
- [[sodium arsenite results in increased abundance of Arsenic] co-treated with [manganese chloride results in increased abundance of Manganese]] results in decreased expression of MIB1 mRNA (PMID 39836092)
- [[sodium arsenite results in increased abundance of Arsenic] co-treated with [manganese chloride results in increased abundance of Manganese]] results in decreased expression of MICAL1 mRNA (PMID 39836092)
- [[sodium arsenite results in increased abundance of Arsenic] co-treated with [manganese chloride results in increased abundance of Manganese]] results in decreased expression of MICAL3 mRNA (PMID 39836092)
- [manganese chloride results in increased abundance of Manganese] which results in increased expression of MICU2 mRNA (PMID 39836092)
- [[sodium arsenite results in increased abundance of Arsenic] co-treated with [manganese chloride results in increased abundance of Manganese]] results in decreased expression of MID1 mRNA (PMID 39836092)
- [[sodium arsenite results in increased abundance of Arsenic] co-treated with [manganese chloride results in increased abundance of Manganese]] results in decreased expression of MINK1 mRNA (PMID 39836092)
- [manganese chloride results in increased abundance of Manganese] which results in decreased expression of MIR143 mRNA (PMID 38503349)
- [manganese chloride results in increased abundance of Manganese] which results in increased expression of MIR143 mRNA (PMID 38503349)
- [manganese chloride results in increased abundance of Manganese] which results in decreased expression of MIR150 mRNA (PMID 38503349)
- [manganese chloride results in increased abundance of Manganese] which results in increased expression of MIR150 mRNA (PMID 38503349)
- [manganese chloride results in increased abundance of Manganese] which results in decreased expression of MIR221 mRNA (PMID 38503349)
- [manganese chloride results in increased abundance of Manganese] which results in decreased expression of MIR31 mRNA (PMID 38503349)
- [manganese chloride results in increased abundance of Manganese] which results in increased expression of MIR4732 mRNA (PMID 38503349)
- [manganese chloride results in increased abundance of Manganese] which results in decreased expression of MIR548E mRNA (PMID 38503349)
- [manganese chloride results in increased abundance of Manganese] which results in decreased expression of MIR99A mRNA (PMID 38503349)
- [manganese chloride results in increased abundance of Manganese] which results in increased expression of MITD1 mRNA (PMID 39836092)
- [[sodium arsenite results in increased abundance of Arsenic] co-treated with [manganese chloride results in increased abundance of Manganese]] results in decreased expression of MITF mRNA (PMID 39836092)
- [[sodium arsenite results in increased abundance of Arsenic] co-treated with [manganese chloride results in increased abundance of Manganese]] results in increased expression of MIX23 mRNA (PMID 39836092)
- [manganese chloride results in increased abundance of Manganese] which results in decreased expression of MKI67 mRNA (PMID 39836092)
- [[sodium arsenite results in increased abundance of Arsenic] co-treated with [manganese chloride results in increased abundance of Manganese]] results in decreased expression of MKI67 mRNA (PMID 39836092)
